MNXR118400: reaction in the MetaNetX namespace

Reaction: S-adenosyl-L-homocysteine (MNXM1102167) + H(+) (MNXM1) + 7-O-methylmyricetin (MNXM52979) = S-adenosyl-L-methionine (MNXM1363767) + myricetin (MNXM1936)
Mass and charge balanced.
Compounds:
- S-adenosyl-L-homocysteine (MNXM1102167; chebi:57856), C14H20N6O5S, charge 0, SMILES NC1=NC=NC2=C1N=CN2[C@@H]1O[C@H](CSCC[C@H]([NH3+])C(=O)[O-])[C@@H](O)[C@H]1O
- H(+) (MNXM1; mnx:PROTON), H, charge 1, SMILES [H+]
- 7-O-methylmyricetin (MNXM52979; chebi:194065), C16H11O8, charge -1, SMILES COC1=CC2=C(C(=O)C(O)=C(C3=CC(O)=C(O)C(O)=C3)O2)C([O-])=C1
- S-adenosyl-L-methionine (MNXM1363767; chebi:59789), C15H23N6O5S, charge 1, SMILES C[S+](CC[C@H]([NH3+])C(=O)[O-])C[C@H]1O[C@@H](N2C=NC3=C2N=CN=C3N)[C@H](O)[C@@H]1O
- myricetin (MNXM1936; chebi:58395), C15H9O8, charge -1, SMILES O=C1C([O-])=C(C2=CC(O)=C(O)C(O)=C2)OC2=C1C(O)=CC(O)=C2
EC numbers: 2.1.1

The same reaction in each source database:
- MetaCyc RXN-13910: S-adenosyl-L-methionine + myricetin => 7-O-methylmyricetin + S-adenosyl-L-homocysteine
- Rhea 74719: myricetin + S-adenosyl-L-methionine = 7-O-methylmyricetin + S-adenosyl-L-homocysteine + H(+)
- ModelSEED rxn47600: S-Adenosyl-L-methionine + Myricetin = S-Adenosyl-homocysteine + H+ + 7-O-methylmyricetin
